Organism: Pseudomonas aeruginosa PAO1
General function: Involved in oxidoreductase activity, acting on a sulfur group of donors, disulfide as acceptor
Specific function: Could have an important function as a repair enzyme for proteins that have been inactivated by oxidation. Catalyzes the reversible oxidation-reduction of methionine sulfoxide in proteins to methionine

Reactions:
Peptide-L-methionine + Thioredoxin disulfide + Water + L-Methionine <=> Peptide-L-methionine (S)-S-oxide + Thioredoxin + L-methionine (S)-S-oxide
Peptide-L-methionine + thioredoxin disulfide + Water => peptide-L-methionine (S)-S-oxide + thioredoxin
Protein-L-methionine + Water => Protein-L-methionine-R-S-oxides
Protein-L-methionine + Water => Protein-L-Methionine-S-Oxides
Methionine sulfoxide + Reduced Thioredoxin => Water + L-Methionine + Oxidized Thioredoxin

Metabolites:
L-Methionine; L-methionine (S)-S-oxide; L-Methionine-(S)-S-oxide; Methionine sulfoxide; Water

Gene Ontology:
Function: catalytic activity; oxidoreductase activity; oxidoreductase activity, acting on a sulfur group of donors; oxidoreductase activity, acting on a sulfur group of donors, disulfide as acceptor
Process: macromolecule metabolic process; metabolic process; oxidation reduction; protein metabolic process

Protein: Peptide methionine sulfoxide reductase msrA (msrA, PA5018); also called Protein-methionine-S-oxide reductase, Peptide-methionine (S)-S-oxide reductase, Peptide Met(O) reductase